Caption: Smooth muscle contraction. Calcium released by L-type calcium channels or IP3Rs downstream from Gq-coupled cell-surface receptors causes smooth muscle contraction. It binds to calmodulin (CaM) and the resulting complex stimulates myosin light-chain (MLC) kinase (MLCK). This phosphorylates MLC to promote contraction. A RhoA/ROCK pathway and a diacylglycerol (DAG) pathway contribute to calcium sensitization by altering the phosphorylation status of myosin light-chain phosphatase (MLCP). Relaxation is mediated through the cGMP/PKG pathway downstream from nitric oxide (NO) and agonists such as atrial natriuretic peptide (ANP).
Paper: Signaling in Muscle Contraction. Ivana Y. Kuo, et al. Cold Spring Harb Perspect Biol. 2015 Feb;7(2):a006023. PMC4315934, F5
Pathway figure: Smooth muscle contraction
